9-cis, 11-trans-octadecadienoyl-CoA degradation (isomerase-dependent, yeast)

Source: MetaCyc pathway diagram

Identifier: PWY-7340

Processes:
1. 2 H2O + 2 O2 + 9-cis, 11-trans-octadecadienoyl-CoA + 2 NAD+ + 2 coenzyme A => 2 acetyl-CoA + 2 NADH + 2 hydrogen peroxide + 5-cis, 7-trans-tetradecadienoyl-CoA + 2 H+
2. 5-cis, 7-trans-tetradecadienoyl-CoA + O2 => hydrogen peroxide + 2-trans, 5-cis, 7-trans-tetradecatrienoyl-CoA
   catalysed by: fatty-acyl coenzyme A oxidase [peroxisome]
3. H2O + 2-trans, 5-cis, 7-trans-tetradecatrienoyl-CoA => (3R)-hydroxy- 5-cis, 7-trans-tetradecadienoyl-CoA
   catalysed by: peroxisomal multifunctional enzyme type 2
4. NAD+ + (3R)-hydroxy- 5-cis, 7-trans-tetradecadienoyl-CoA => NADH + 5-cis, 7-trans-3-oxo-tetradecadienoyl-CoA + H+
   catalysed by: peroxisomal multifunctional enzyme type 2
5. 5-cis, 7-trans-3-oxo-tetradecadienoyl-CoA + coenzyme A => acetyl-CoA + (3Z,5E)-dodeca-3,5-dienoyl-CoA
   catalysed by: 3-ketoacyl-CoA thiolase / 3-oxoacyl CoA thiolase
6. (3Z,5E)-dodeca-3,5-dienoyl-CoA => (2E,5E)-dodeca-2,5-dienoyl-CoA
   catalysed by: Δ3-Δ2 -enoyl-CoA isomerase
7. H2O + (2E,5E)-dodeca-2,5-dienoyl-CoA => (3R)-hydroxy-5-trans-dodecenoyl-CoA
   catalysed by: peroxisomal multifunctional enzyme type 2
8. (3R)-hydroxy-5-trans-dodecenoyl-CoA + NAD+ => NADH + (5E)-3-oxo-dodec-5-enoyl-CoA + H+
   catalysed by: peroxisomal multifunctional enzyme type 2
9. (5E)-3-oxo-dodec-5-enoyl-CoA + coenzyme A => acetyl-CoA + (3E)-dec-3-enoyl-CoA
   catalysed by: 3-ketoacyl-CoA thiolase / 3-oxoacyl CoA thiolase
10. (3E)-dec-3-enoyl-CoA => (2E)-dec-2-enoyl-CoA
   catalysed by: Δ3-Δ2 -enoyl-CoA isomerase
